Reaction: 3-alkylmalate oxidoreductase (decarboxylating)
KEGG reaction R08682

Equation:
3-Alkylmalic acid <=> Aliphatic oxo acid + CO2

Compounds:
  CO2 (C00011, CO2)
  3-Alkylmalic acid (C17264, C4H5O5R)
  Aliphatic oxo acid (C17265, C3H3O3R)

Substrate-product pairs:
  3-Alkylmalic acid / Aliphatic oxo acid (RC02342)

Enzymes:
  (EC 1.1.1.-)

Comment:
  a part of chain-elongation cycle (see R08792)
  incomplete reaction (unidentified acceptor, possibly NAD+, similar to ec 1.1.1.85, R04426+R01652)
  general reaction (see R08621, R08625, R08629, R08636, R08642 and R08646)
